# Isoprothiolane sulfoxide
KEGG compound C11112
Also called: Propanedioic acid, 1,3-dithiolan-2-ylidene-, bis(1-methylethyl) ester, 5-oxide

Properties:
Formula: C12H18O5S2
Exact mass: 306.0596
Mol weight: 306.3983

Cross-references:
CAS: 52303-69-2
PubChem: 13294
ChEBI: 6048
NIKKAJI: J1.569.879I
